Vesicular acetylcholine transporter
Class: transporter
Family: SLC18 family of vesicular amine transporters
Genes: human SLC18A3; mouse Slc18a3; rat Slc18a3

Ligands:
- aminobenzovesamicol (inhibitor, inhibition, non-selective; pKi 10.9; human; PMID 7702637)
- vesamicol (inhibitor, inhibition, non-selective; pKi 8.7; human; PMID 7702637)
- [123I]iodobenzovesamicol (non-selective; human)
- [3H]vesamicol (non-selective; pKd 8.4; human; PMID 8910293)